Itgb1bp2: innate immunity interactions
Curated in InnateDB. Organism: Mus musculus.

- Itgb1bp2 physically interacts with Hsp90aa1 (physical interaction). coimmunoprecipitation, skeletal muscle myoblast, myoblast cell line, PMID 18474241; surface plasmon resonance, PMID 18474241; enzyme linked immunosorbent assay, PMID 18474241; pull down, PMID 23184943